Proposed mechanism of statins, colchicine, and aspirin on the reduction of radiation‐associated cardiovascular disease (RACVD)
Exploratory Review of the Role of Statins, Colchicine, and Aspirin for the Prevention of Radiation‐Associated Cardiovascular Disease and Mortality. Maria Isabel Camara Planek, et al. J Am Heart Assoc. 2020 Jan 21;9(2):e014668. PMC7033839, F1

The proposed mechanism of statins, colchicine, and aspirin on the reduction of radiation‐associated cardiovascular disease (RACVD). The normal inflammatory pathway is enhanced and perpetuated by the radiation‐induced inflammatory pathway. Statins have been shown to counteract DNA damage repair, reactive oxygen/rho species in RACVD, while counteracting the normal inflammation pathway recruitment of transforming growth factor‐β (TGF‐β), and connective tissue growth factor (CTGF). Colchicine is proposed to counteract the initial platelet response, as well as have a role in blocking inflammation‐associated monocyte recruitment. Aspirin is proposed to specifically counteract the angiogenesis portion of inflammation, especially when paired with vascular endothelial growth factor‐A inhibitors. Adapted from Donis et al, and Williams, et al. NFκβ, nuclear factor κ‐light‐chain‐enhancer of activated B cells; PDGF, platelet‐derived growth factor; rho, part of Ras superfamily of guanosine triphosphate; TNF‐α, tumor necrosis factor‐α.

Candidate Homo sapiens genes, from OCR of the figure and alias matching: IL6, IL4, IL13, RHO
